Formation of Cytosolic Glycerol-3-phosphate
Signed pathway graph from Reactome. Organism: Homo sapiens.

- ATP activates or gives rise to (+) sn-Gro-1-P; ADP
- Glycerol activates or gives rise to (+) sn-Gro-1-P; ADP
- Glycerone phosphate activates or gives rise to (+) sn-Gro-1-P; DPN
- NADH activates or gives rise to (+) sn-Gro-1-P; DPN
- GK activates or gives rise to (+) ADP
- Glycerol-3-phosphate dehydrogenase homodimer activates or gives rise to (+) DPN

Genes (1): GK